One subsystem of OptFlux repository model iLB1027, a genome-scale metabolic model of an organism that the file does not name: 4 reactions and 3 genes.
The model file names no subsystems; reactions are grouped by the subsystem or pathway that their identifiers have in BiGG, VMH, KEGG or MetaCyc, so a group may be only a fragment of its pathway.

- NADH + Glutathione disulfide, oxidized + H+ => 2 Glutathione, reduced + NAD+ in the mitochondrion. Glutathione-disulfide reductase, mitochondria (EC 1.8.1.7), encoded by G_310104.
- Glutathione disulfide, oxidized + H+ + NADH => NAD+ + 2 Glutathione, reduced in the chloroplast. Glutathione-disulfide reductase, chloroplast (EC 1.8.1.7), encoded by G_310104.
- H+ + NADH + Glutathione disulfide, oxidized => NAD+ + 2 Glutathione, reduced in the cytoplasm. Glutathione-disulfide reductase (EC 1.8.1.7), encoded by G_310104.
- Hydrogen peroxide + 2 Glutathione, reduced => 2 H2O + Glutathione disulfide, oxidized in the cytoplasm. Glutathione:hydrogen-peroxide oxidoreductase, encoded by G_309353 or G_306285.

Subsystem: Glutathione metabolism